MNXR200457: reaction in the MetaNetX namespace

Reaction: dTDP-beta-L-rhamnose + alpha-D-Glc-PP-Und = dTDP + beta-L-Rha-(1->4)-alpha-D-Glc-PP-Und + H(+)
Mass and charge balanced.
Compounds:
- dTDP-beta-L-rhamnose (MNXM1106112; chebi:57510), C16H24N2O15P2, charge -2, SMILES CC1=CN([C@H]2C[C@H](O)[C@@H](COP(=O)([O-])OP(=O)([O-])O[C@H]3O[C@@H](C)[C@H](O)[C@@H](O)[C@H]3O)O2)C(=O)NC1=O
- alpha-D-Glc-PP-Und (MNXM13279; metacycM:CPD-12773), C61H100O12P2, charge -2, SMILES C/C=C(/C)CC/C=C(/C)CC/C=C(/C)CC/C=C(/C)CC/C=C(/C)CC/C=C(/C)CC/C=C(/C)CC/C=C(/C)CC/C=C(\C)CC/C=C(\C)CC/C=C(\C)COP(=O)([O-])OP(=O)([O-])O[C@H]1O[C@H](CO)[C@@H](O)[C@H](O)[C@H]1O
- dTDP (MNXM152; chebi:58369), C10H13N2O11P2, charge -3, SMILES CC1=CN([C@H]2C[C@H](O)[C@@H](COP(=O)([O-])OP(=O)([O-])[O-])O2)C(=O)NC1=O
- beta-L-Rha-(1->4)-alpha-D-Glc-PP-Und (MNXM1560102; metacycM:CPD-26534), C67H110O16P2, charge -2, SMILES C/C=C(/C)CC/C=C(/C)CC/C=C(/C)CC/C=C(/C)CC/C=C(/C)CC/C=C(/C)CC/C=C(/C)CC/C=C(/C)CC/C=C(\C)CC/C=C(\C)CC/C=C(\C)COP(=O)([O-])OP(=O)([O-])O[C@H]1O[C@H](CO)[C@@H](O[C@H]2O[C@@H](C)[C@H](O)[C@@H](O)[C@H]2O)[C@H](O)[C@H]1O
- H(+) (MNXM1; mnx:PROTON), H, charge 1, SMILES [H+]
EC numbers: 2.4.1

The same reaction in each source database:
- MetaCyc RXN-23994: dTDP-beta-L-rhamnose + alpha-D-Glc-PP-Und => beta-L-Rha-(1->4)-alpha-D-Glc-PP-Und + dTDP + H+
